Mivavotinib (USAN/INN)
KEGG drug D11789

[Properties]
  Formula: C17H21FN6O
  Exact mass: 344.1761
  Mol weight: 344.39

[Efficacy]
  Antineoplastic, Tyrosin kinase inhibitor

[Targets]
  SYK

[Pathways of the targets]
  NF-kappa B signaling pathway (hsa04064)
  Platelet activation (hsa04611)
  B cell receptor signaling pathway (hsa04662)

[Classification]
  Target-based classification of drugs > Protein kinases > Non-receptor tyrosine kinases > SYK family > SYK

[Comment]
  Treatment of hematological and solid malignancies
  Chemical structure group: DG03106

[Cross-references]
  CAS: 1312691-33-0
  PubChem: 405226655
  PDB-CCD: 7KG[PDBj]
